AMP biosynthesis via salvage pathway in Salmonella paratyphi B (strain ATCC BAA-1250 / SPB7)

Class: Purine metabolism

Sub-pathway: AMP from adenine
Step 1 of 1: Adenine phosphoribosyltransferase, gene apt (SPAB_03089), UniProt A9MW92, EC 2.4.2.7
  AMP + diphosphate = 5-phospho-alpha-D-ribose 1-diphosphate + adenine [RHEA:16609]
  Location: Cytoplasm
  Function: Catalyzes a salvage reaction resulting in the formation of AMP, that is energically less costly than de novo synthesis.
  Evidence for the pathway: by sequence model
